TIMP2: innate immunity interactions
Curated in InnateDB. Organism: Homo sapiens.

EGR1 interacts with TIMP2 (physical association; TIMP2 dna). chromatin immunoprecipitation assay, lymphocyte, chronic myeloid leukemia cell line, PMID 20690147